Pathway: biotin biosynthesis
Organism: Trichormus variabilis (strain ATCC 29413 / PCC 7937) (Anabaena variabilis)

Class: Cofactor biosynthesis

Member: Putative 8-amino-7-oxononanoate synthase, gene bioF (Ava_2819), UniProt Q3M9A4, EC 2.3.1.47
  6-carboxyhexanoyl-[ACP] + L-alanine + H(+) = (8S)-8-amino-7-oxononanoate + holo-[ACP] + CO2 [RHEA:42288]
  Cofactors: pyridoxal 5'-phosphate
  Function: Catalyzes the decarboxylative condensation of pimeloyl-[acyl-carrier protein] and L-alanine to produce 8-amino-7-oxononanoate (AON), [acyl-carrier protein], and carbon dioxide.

Sub-pathway: biotin from 7,8-diaminononanoate
Step 2 of 2: Biotin synthase, gene bioB (Ava_4389), UniProt Q3M4U9, EC 2.8.1.6
  (4R,5S)-dethiobiotin + (sulfur carrier)-SH + 2 reduced [2Fe-2S]-[ferredoxin] + 2 S-adenosyl-L-methionine = (sulfur carrier)-H + biotin + 2 5'-deoxyadenosine + 2 L-methionine + 2 oxidized [2Fe-2S]-[ferredoxin] [RHEA:22060]
  Cofactors: [4Fe-4S] cluster, [2Fe-2S] cluster
  Evidence for the pathway: by sequence model
